MEP2 (SGD:S000005086)
GO-CAM causal activity model. Organism: Saccharomyces cerevisiae S288C.

Annotated activities:
- MEP2 has ammonium channel activity [PMID 9234685]
- MEP2 acts in ammonium transmembrane transport [PMID 9234685]
- MEP2 acts in pseudohyphal growth [PMID 9482721]
- MEP2 acts in nitrogen utilization [PMID 9234685]
- MEP2 acts in positive regulation of filamentous growth of a population of unicellular organisms [PMID 32069286]
Other statements:
- MEP2 (located in plasma membrane) [PMID 24124599]